Nucleosome assembly

Organism: Homo sapiens
Source: Reactome R-HSA-774815; GO: nucleosome assembly (GO:0006334)

Part of: Chromosome Maintenance
Child pathways:
- Deposition of new CENPA-containing nucleosomes at the centromere

The formation of centromeric chromatin assembly outside the context of DNA replication involves the assembly of nucleosomes containing the histone H3 variant CenH3 (also called CENP-A).

Members (sub-pathways included) (53): CENPA, CENPC, CENPH, CENPI, CENPK, CENPL, CENPM, CENPN, CENPO, CENPP, CENPQ, CENPS, CENPT, CENPU, CENPW, CENPX, H2AB1, H2AC14, H2AC18, H2AC20, H2AC4, H2AC6, H2AC7, H2AJ, H2AX, H2AZ2, H2BC1, H2BC11, H2BC12, H2BC12L, H2BC13, H2BC14, H2BC15, H2BC17, H2BC21, H2BC26, H2BC3, H2BC4, H2BC5, H2BC9, H4C1, HJURP, ITGB3BP, KNL1, MIS18A, MIS18BP1, NPM1, OIP5, RBBP4, RBBP7, RSF1, RUVBL1, SMARCA5